Canto-Encalada2022-FBA of simultaneous degradation of ammonia and pollutants (BioModels BIOMD0000001061): Valine, leucine and isoleucine biosynthesis
Organism: Nitrosomonas europaea
13 reactions and 9 genes.
The model assigns no subsystems; reactions are grouped by the KEGG pathway of their KEGG reaction, so a group may be only a fragment of its pathway.

- H+ + 2 Pyruvate => (S)-2-Acetolactate + CO2 in the cytosol. Acetolactate synthase (EC 2.2.1.6), encoded by ALW85_RS06895 and ALW85_RS06900.
- (R)-2,3-Dihydroxy-3-methylbutanoate => 3-Methyl-2-oxobutanoate + H2O in the cytosol. Dihydroxy-acid dehydratase (2,3-dihydroxy-3-methylbutanoate) (EC 4.2.1.9), encoded by ALW85_RS00570.
- 3-Methyl-2-oxobutanoate + Acetyl-CoA + H2O => 3-Carboxy-3-hydroxy-4-methylpentanoate + CoA + H+ in the cytosol. 2-isopropylmalate synthase (EC 2.3.3.13), encoded by ALW85_RS06875.
- 2-Isopropylmaleate + H2O <=> 3-Carboxy-3-hydroxy-4-methylpentanoate in the cytosol. 2-isopropylmalate hydratase (EC 4.2.1.33), encoded by (ALW85_RS03580 and ALW85_RS03590) or ALW85_RS03595.
- 2-Oxoglutarate + L-Valine <=> 3-Methyl-2-oxobutanoate + L-Glutamate in the cytosol. Valine transaminase (EC 2.6.1.42, 2.6.1.6), encoded by ALW85_RS09855.
- 2-Oxoglutarate + L-Isoleucine <=> (S)-3-Methyl-2-oxopentanoate + L-Glutamate in the cytosol. Isoleucine transaminase (EC 2.6.1.42), encoded by ALW85_RS09855.
- 4-Methyl-2-oxopentanoate + L-Glutamate => 2-Oxoglutarate + L-Leucine in the cytosol. Leucine transaminase (irreversible) (EC 2.6.1.42, 2.6.1.6, 2.6.1.67), encoded by ALW85_RS09855.
- (R)-2,3-Dihydroxy-3-methylpentanoate => (S)-3-Methyl-2-oxopentanoate + H2O in the cytosol. Dihydroxy-acid dehydratase (2,3-dihydroxy-3-methylpentanoate) (EC 4.2.1.9), encoded by ALW85_RS00570.
- 3-Carboxy-2-hydroxy-4-methylpentanoate + NAD+ => 3-Carboxy-4-methyl-2-oxopentanoate + H+ + NADH in the cytosol. 3-isopropylmalate dehydrogenase (EC 1.1.1.85), encoded by ALW85_RS03595.
- 3-Carboxy-4-methyl-2-oxopentanoate + H+ => 4-Methyl-2-oxopentanoate + CO2 in the cytosol. 2-Oxo-4-methyl-3-carboxypentanoate decarboxylation (EC 1.1.1.85), encoded by ALW85_RS03595.
- 3-Carboxy-2-hydroxy-4-methylpentanoate <=> 2-Isopropylmaleate + H2O in the cytosol. 3-isopropylmalate dehydratase (EC 4.2.1.33), encoded by (ALW85_RS03580 and ALW85_RS03590) or ALW85_RS03595.
- L-Threonine => 2-Oxobutanoate + Ammonium in the cytosol. L-threonine deaminase (EC 4.3.1.19), encoded by ALW85_RS03660.
- 2-Oxobutanoate + H+ + Pyruvate => (S)-2-Aceto-2-hydroxybutanoate + CO2 in the cytosol. 2-aceto-2-hydroxybutanoate synthase (EC 2.2.1.6), encoded by ALW85_RS06895 and ALW85_RS06900.